AGE-RAGE signaling pathway in diabetic complications
Network pharmacology integrated molecular docking reveals the bioactive components and potential targets of Morinda officinalis–Lycium barbarum coupled-herbs against oligoasthenozoospermia. Xue Bai, et al. Sci Rep. 2021;11:2220. PMC7838196, Figure 10

AGE-RAGE signaling pathway in diabetic complications. The red rectangle represents the targets related to the core component-target-pathway network.

Text mining of the figure suggests these Homo sapiens genes: DAO, SELE, TF
